RHEA:74115: an anthocyanidin + UDP-alpha-D-galactose = an anthocyanidin 3-O-beta-D-galactoside + UDP

Left side:
- an anthocyanidin [anthocyanidin betaine]: CHEBI:143576; formula C15H7O5R2, charge -1; SMILES *c1cc(-c2[o+]c3cc(O)cc([O-])c3cc2[O-])cc(*)c1O
- UDP-alpha-D-galactose [UDP-α-D-galactose(2−)]: CHEBI:66914; formula C15H22N2O17P2, charge -2; SMILES O=c1ccn([C@@H]2O[C@H](COP(=O)([O-])OP(=O)([O-])O[C@H]3O[C@H](CO)[C@H](O)[C@H](O)[C@H]3O)[C@@H](O)[C@H]2O)c(=O)[nH]1
Right side:
- an anthocyanidin 3-O-beta-D-galactoside [anthocyanidin 3-O-β-D-galactoside]: CHEBI:193104; formula C21H18O10R2, charge 0; SMILES *c1cc(-c2[o+]c3cc(O)cc([O-])c3cc2O[C@@H]2O[C@H](CO)[C@H](O)[C@H](O)[C@H]2O)cc(*)c1O
- UDP [UDP(3−)]: CHEBI:58223; formula C9H11N2O12P2, charge -3; SMILES O=c1ccn([C@@H]2O[C@H](COP(=O)([O-])OP(=O)([O-])[O-])[C@@H](O)[C@H]2O)c(=O)[nH]1
Reaction SMILES (left to right): *C1=CC(C2=[O+]/C3=CC(O)=CC([O-])=C3/C=C\2[O-])=CC(*)=C1O.O=C1C=CN([C@@H]2O[C@H](COP(=O)([O-])OP(=O)([O-])O[C@H]3O[C@H](CO)[C@H](O)[C@H](O)[C@H]3O)[C@@H](O)[C@H]2O)C(=O)N1>>*C1=CC(C2=[O+]/C3=CC(O)=CC([O-])=C3/C=C\2O[C@@H]2O[C@H](CO)[C@H](O)[C@H](O)[C@H]2O)=CC(*)=C1O.O=C1C=CN([C@@H]2O[C@H](COP(=O)([O-])OP(=O)([O-])[O-])[C@@H](O)[C@H]2O)C(=O)N1
Status: approved, chemically balanced.
Comment: Parent reaction
General form of 5 reaction(s):
- delphinidin + UDP-alpha-D-galactose = delphinidin 3-O-beta-D-galactoside + UDP + H(+) (RHEA:74119)
- pelargonidin + UDP-alpha-D-galactose = pelargonidin 3-O-beta-D-galactoside betaine + UDP (RHEA:74123)
- peonidin + UDP-alpha-D-galactose = peonidin 3-O-beta-D-galactoside + UDP (RHEA:74127)
- malvidin + UDP-alpha-D-galactose = malvidin 3-O-beta-D-galactoside + UDP + H(+) (RHEA:74131)
- petunidin + UDP-alpha-D-galactose = petunidin 3-O-beta-D-galactoside + UDP (RHEA:74135)

Enzymes curated in Swiss-Prot (2 proteins, 1 organisms):
- Rhododendron delavayi (Rhododendron) (Rhododendron arboreum subsp. delavayi): 3GT1, Anthocyanidin 3-O-galactosyltransferase 3GT1 (P0DO58; physiological direction left-to-right; experimental; PMID:35651780); 3GT6, Anthocyanidin 3-O-galactosyltransferase 3GT6 (P0DO59; physiological direction left-to-right; experimental; PMID:35651780)
